Pathway: D-glycero-D-manno-heptose 7-phosphate biosynthesis
Organism: Aquifex aeolicus (strain VF5)

Class: Carbohydrate biosynthesis

Sub-pathway: D-glycero-alpha-D-manno-heptose 7-phosphate and D-glycero-beta-D-manno-heptose 7-phosphate from sedoheptulose 7-phosphate
Step 1 of 1: Phosphoheptose isomerase, gene gmhA (aq_908), UniProt O67054, EC 5.3.1.28
  2 D-sedoheptulose 7-phosphate = D-glycero-alpha-D-manno-heptose 7-phosphate + D-glycero-beta-D-manno-heptose 7-phosphate [RHEA:27489]
  Cofactors: Zn(2+)
  Location: Cytoplasm
  Evidence for the pathway: by sequence model
